# BgaR regulon

Organism: Streptomyces coelicolor A3(2)
Source: RegPrecise 3
Regulator type: Transcription factor
Regulation mode: repressor
Size: 6 genes in 2 operons
Method: comparative genomics reconstruction; positions are relative to the first gene's start codon

Regulated operons:
- bgaZ-bgaY-bgaX-bgaB-gal6. Sites: AGATGTTTACGTAAACATAA at -101 (score 6.9); TCATGTTTACGTAAACATCA at -56 (score 7.1). Genes: bgaZ (SCO7410): Putative beta-galactoside ABC transport system, permease component 1; bgaY (SCO7409): Putative beta-galactoside ABC transport system, permease component 2; bgaX (SCO7408): Putative beta-galactoside ABC transport system, periplasmic component; bgaB (SCO7407): Beta-galactosidase (EC 3.2.1.23); gal6 (SCO7406): Endo-beta-1,6-galactanase.
- bgaR. Sites: TGATGTTTACGTAAACATGA at -156 (score 7.1); TTATGTTTACGTAAACATCT at -111 (score 6.9). Genes: bgaR (SCO7411): Putative transcriptional regulator for beta-galactosides utilization, LacI family.

Biological process: Galactosides utilization
Effector: Beta-galactosides
Regulator family: LacI
Regulator locus tag: SCO7411
Regulog: BgaR - Streptomycetaceae
